# Histone-lysine N-methyltransferase SETD7 (SETD7, UniProt Q8WTS6)

Organism: Homo sapiens
EC: 2.1.1.43

## Function
Histone methyltransferase that specifically monomethylates 'Lys-4' of histone H3. H3 'Lys-4' methylation represents a specific tag for epigenetic transcriptional activation. Plays a central role in the transcriptional activation of genes such as collagenase or insulin. Recruited by IPF1/PDX-1 to the insulin promoter, leading to activate transcription. Has also methyltransferase activity toward non-histone proteins such as p53/TP53, TAF10, and possibly TAF7 by recognizing and binding the [KR]-[STA]-K in substrate proteins. Monomethylates 'Lys-189' of TAF10, leading to increase the affinity of TAF10 for RNA polymerase II. Monomethylates 'Lys-372' of p53/TP53, stabilizing p53/TP53 and increasing p53/TP53-mediated transcriptional activation.

## Reactions catalysed
S-Adenosylmethionine + L-Lysine => S-Adenosylhomocysteine + N6,N6,N6-Trimethyl-L-lysine